GFM2: pathway-derived functional interactions
Reactome functional interaction network. Organism: Homo sapiens.

GFM2 is functionally linked, without direction, to [same complex, shared input] AURKAIP1, CHCHD1, DAP3, ERAL1, GADD45GIP1, KGD4, MRPL1, MRPL10, MRPL11, MRPL12, MRPL13, MRPL14, MRPL15, MRPL16, MRPL17, MRPL18, MRPL19, MRPL2, MRPL20, MRPL21, MRPL22, MRPL23, MRPL24, MRPL27, MRPL28, MRPL3, MRPL30, MRPL32, MRPL33, MRPL34, MRPL35, MRPL36, MRPL37, MRPL38, MRPL39, MRPL4, MRPL40, MRPL41, MRPL42, MRPL43, MRPL44, MRPL45, MRPL46, MRPL47, MRPL48, MRPL49, MRPL50, MRPL51, MRPL52, MRPL53, MRPL54, MRPL55, MRPL57, MRPL58, MRPL9, MRPS10, MRPS11, MRPS12, MRPS14, MRPS15, MRPS16, MRPS17, MRPS18A, MRPS18B, MRPS18C, MRPS2, MRPS21, MRPS22, MRPS23, MRPS24, MRPS25, MRPS26, MRPS27, MRPS28, MRPS30, MRPS31, MRPS33, MRPS34, MRPS35, MRPS5, MRPS6, MRPS7, MRPS9, MRRF, OXA1L, PTCD3.